sodium arsenite (part 10 of 23)
Mus musculus, Comparative Toxicogenomics Database, MeSH C017947

- sodium arsenite results in decreased secretion of and results in increased susceptibility to INS1 protein (PMID 31170414)
- [sodium arsenite results in increased abundance of Arsenic] which results in decreased expression of INS1 protein (PMID 32226249)
- [Streptozocin co-treated with sodium arsenite] results in decreased expression of INS1 protein (PMID 39675543)
- Plant Extracts inhibits the reaction [[sodium arsenite results in increased abundance of Arsenic Trioxide] which results in decreased expression of INS2 protein] (PMID 32226249)
- [sodium arsenite results in increased abundance of Arsenic] which results in decreased expression of INS2 protein (PMID 32226249)
- [sodium arsenate co-treated with sodium arsenite co-treated with monomethylarsonic acid co-treated with Cacodylic Acid] results in increased expression of INSIG1 mRNA (PMID 34876320)
- salvianolic acid A inhibits the reaction [[sodium arsenite results in increased abundance of Arsenic] which results in increased expression of IREB2 protein] (PMID 37879473)
- [sodium arsenite results in increased abundance of Arsenic] which results in increased expression of IREB2 protein (PMID 37879473)
- [sodium arsenate co-treated with sodium arsenite co-treated with monomethylarsonic acid co-treated with Cacodylic Acid] results in increased expression of IRF4 mRNA (PMID 34876320)
- Ascorbic Acid inhibits the reaction [sodium arsenite results in decreased expression of IRS1 mRNA] (PMID 38185084)
- gingerol inhibits the reaction [sodium arsenite results in decreased expression of IRS1 mRNA] (PMID 22285432)
- gingerol inhibits the reaction [sodium arsenite results in decreased expression of IRS1 protein] (PMID 22285432)
- Melatonin inhibits the reaction [sodium arsenite results in decreased expression of IRS1 protein] (PMID 29763682)
- sodium arsenite results in decreased expression of and results in decreased phosphorylation of IRS1 protein (PMID 33743404)
- [sodium arsenite results in increased abundance of arsenite] which results in decreased expression of IRS1 protein (PMID 35090851)
- gingerol inhibits the reaction [sodium arsenite results in decreased expression of IRS2 mRNA] (PMID 22285432)
- gingerol inhibits the reaction [sodium arsenite results in decreased expression of IRS2 protein] (PMID 22285432)
- [sodium arsenate co-treated with sodium arsenite co-treated with monomethylarsonic acid co-treated with Cacodylic Acid] results in decreased expression of ITGA10 mRNA (PMID 34876320)
- [sodium arsenate co-treated with sodium arsenite co-treated with monomethylarsonic acid co-treated with Cacodylic Acid] results in increased expression of ITGA8 mRNA (PMID 34876320)
- [sodium arsenate co-treated with sodium arsenite co-treated with monomethylarsonic acid co-treated with Cacodylic Acid] results in increased expression of ITGAL mRNA (PMID 34876320)
- [sodium arsenate co-treated with sodium arsenite co-treated with monomethylarsonic acid co-treated with Cacodylic Acid] results in decreased expression of ITGB2L mRNA (PMID 34876320)
- [sodium arsenate co-treated with sodium arsenite co-treated with monomethylarsonic acid co-treated with Cacodylic Acid] results in increased expression of ITGB8 mRNA (PMID 34876320)
- [sodium arsenate co-treated with sodium arsenite co-treated with monomethylarsonic acid co-treated with Cacodylic Acid] results in increased expression of ITPRIPL2 mRNA (PMID 34876320)
- [sodium arsenate co-treated with sodium arsenite co-treated with monomethylarsonic acid co-treated with Cacodylic Acid] results in increased expression of IZUMO1R mRNA (PMID 34876320)
- Curcumin inhibits the reaction [[sodium arsenite results in increased abundance of Arsenic] which results in increased phosphorylation of JAK2 protein] (PMID 39750044)
- [sodium arsenite results in increased abundance of Arsenic] which results in increased phosphorylation of JAK2 protein (PMID 39750044)
- betadex inhibits the reaction [sodium arsenite results in increased phosphorylation of JUN protein] (PMID 11035063)
- CEP-11004 inhibits the reaction [sodium arsenite results in increased phosphorylation of JUN protein] (PMID 16166651)
- Curcumin inhibits the reaction [sodium arsenite results in increased phosphorylation of JUN protein] (PMID 11035063)
- [Dietary Fats co-treated with sodium arsenite] results in decreased expression of JUN mRNA (PMID 28283972)
- Dithiothreitol inhibits the reaction [sodium arsenite results in increased phosphorylation of JUN protein] (PMID 11035063)
- herbimycin inhibits the reaction [sodium arsenite results in increased phosphorylation of JUN protein] (PMID 11035063)
- MAPK8 protein promotes the reaction [sodium arsenite results in increased phosphorylation of and results in increased activity of JUN protein] (PMID 16973625)
- MAPK9 protein promotes the reaction [sodium arsenite results in increased phosphorylation of and results in increased activity of JUN protein] (PMID 16973625)
- pyrazolanthrone inhibits the reaction [sodium arsenite results in increased phosphorylation of JUN protein] (PMID 16166651)
- SB 203580 inhibits the reaction [sodium arsenite results in increased phosphorylation of JUN protein] (PMID 11035063)
- sodium arsenite results in increased phosphorylation of and results in increased activity of JUN protein (PMID 16973625, 23143138)
- [sodium arsenate co-treated with sodium arsenite co-treated with monomethylarsonic acid co-treated with Cacodylic Acid] results in increased expression of KCNG1 mRNA (PMID 34876320)
- [sodium arsenate co-treated with sodium arsenite co-treated with monomethylarsonic acid co-treated with Cacodylic Acid] results in increased expression of KCNIP4 mRNA (PMID 34876320)
- Taurodeoxycholic Acid inhibits the reaction [sodium arsenite results in increased expression of KCNJ10 mRNA] (PMID 39232337)
- [sodium arsenate co-treated with sodium arsenite co-treated with monomethylarsonic acid co-treated with Cacodylic Acid] results in decreased expression of KCNJ13 mRNA (PMID 34876320)
- [sodium arsenate co-treated with sodium arsenite co-treated with monomethylarsonic acid co-treated with Cacodylic Acid] results in decreased expression of KCNK6 mRNA (PMID 34876320)
- [Folic Acid co-treated with sodium arsenite] results in decreased methylation of KCNK9 mRNA (PMID 22959928)
- [sodium arsenite results in increased abundance of arsenite] which results in decreased expression of KCNQ1 mRNA (PMID 35090851)
- Quercetin inhibits the reaction [sodium arsenite results in increased expression of KDM4A mRNA] (PMID 28414027)
- sodium arsenite inhibits the reaction [KDM6A protein binds to TRP73 5' UTR] (PMID 35364107)
- sodium arsenite promotes the reaction [KDM6A protein binds to TNF 5' UTR] (PMID 35364107)
- Folic Acid inhibits the reaction [sodium arsenite results in increased expression of KEAP1 protein] (PMID 39720976)
- Melatonin inhibits the reaction [sodium arsenite results in increased expression of KEAP1 protein] (PMID 39096306)
- sodium arsenite promotes the reaction [KEAP1 protein binds to KEAP1 protein] (PMID 30261176)
- sodium arsenite promotes the reaction [SQSTM1 protein binds to KEAP1 protein] (PMID 26483381)
- NFE2L2 protein affects the reaction [sodium arsenite results in increased expression of KHK mRNA] (PMID 33933676)
- salvin inhibits the reaction [sodium arsenite results in decreased expression of KLF12 mRNA] (PMID 35202923)
- [OGG1 gene mutant form results in increased susceptibility to sodium arsenite] which affects the expression of KLF4 mRNA (PMID 26438402)
- [sodium arsenite co-treated with Benzo(a)pyrene] results in increased expression of KLF4 protein (PMID 37972769)
- Folic Acid inhibits the reaction [sodium arsenite results in decreased expression of KLF9 protein] (PMID 39720976)
- [sodium arsenate co-treated with sodium arsenite co-treated with monomethylarsonic acid co-treated with Cacodylic Acid] results in increased expression of KLHL30 mRNA (PMID 34876320)
- [sodium arsenate co-treated with sodium arsenite co-treated with monomethylarsonic acid co-treated with Cacodylic Acid] results in increased expression of KLHL6 mRNA (PMID 34876320)
- [sodium arsenate co-treated with sodium arsenite co-treated with monomethylarsonic acid co-treated with Cacodylic Acid] results in increased expression of KLRB1 mRNA (PMID 34876320)
- [sodium arsenate co-treated with sodium arsenite co-treated with monomethylarsonic acid co-treated with Cacodylic Acid] results in increased expression of KMO mRNA (PMID 34876320)
- [sodium arsenite co-treated with Tetradecanoylphorbol Acetate] results in increased expression of KRAS mRNA (PMID 16368122)
- [sodium arsenite co-treated with Tetradecanoylphorbol Acetate] results in increased expression of KRAS protein (PMID 16368122)
- [sodium arsenate co-treated with sodium arsenite co-treated with monomethylarsonic acid co-treated with Cacodylic Acid] results in increased expression of KRT12 mRNA (PMID 34876320)
- [sodium arsenate co-treated with sodium arsenite co-treated with monomethylarsonic acid co-treated with Cacodylic Acid] results in increased expression of KRT17 mRNA (PMID 34876320)
- S-ethyl-N-acetyl-cysteine inhibits the reaction [sodium arsenite results in increased expression of KRT18 mRNA] (PMID 17340120)
- [sodium arsenite co-treated with Tetradecanoylphorbol Acetate] results in increased expression of KRT18 mRNA (PMID 16368122)
- [sodium arsenate co-treated with sodium arsenite co-treated with monomethylarsonic acid co-treated with Cacodylic Acid] results in increased expression of KRT27 mRNA (PMID 34876320)
- [sodium arsenite results in increased abundance of Arsenic] which results in decreased secretion of KRT42 protein (PMID 37527016)
- [sodium arsenite co-treated with Tetradecanoylphorbol Acetate] results in increased expression of KRT8 mRNA (PMID 16368122)
- [sodium arsenite co-treated with Tetradecanoylphorbol Acetate] results in increased expression of KRT8 protein (PMID 16368122)
- [sodium arsenate co-treated with sodium arsenite co-treated with monomethylarsonic acid co-treated with Cacodylic Acid] results in decreased expression of L3MBTL3 mRNA (PMID 34876320)
- [sodium arsenate co-treated with sodium arsenite co-treated with monomethylarsonic acid co-treated with Cacodylic Acid] results in increased expression of LAD1 mRNA (PMID 34876320)
- [sodium arsenite co-treated with Dietary Fats] results in increased expression of LAMP1 mRNA (PMID 30097599)
- [sodium arsenate co-treated with sodium arsenite co-treated with monomethylarsonic acid co-treated with Cacodylic Acid] results in increased expression of LARS2 mRNA (PMID 34876320)
- [sodium arsenate co-treated with sodium arsenite co-treated with monomethylarsonic acid co-treated with Cacodylic Acid] results in increased expression of LAX1 mRNA (PMID 34876320)
- [sodium arsenate co-treated with sodium arsenite co-treated with monomethylarsonic acid co-treated with Cacodylic Acid] results in increased expression of LCP1 mRNA (PMID 34876320)
- Taurodeoxycholic Acid inhibits the reaction [sodium arsenite results in increased expression of LCT mRNA] (PMID 39232337)
- [lead acetate results in increased abundance of Lead] promotes the reaction [[sodium arsenite results in increased abundance of Arsenic] which results in decreased expression of LDHA mRNA] (PMID 38157908)
- [lead acetate results in increased abundance of Lead] promotes the reaction [[sodium arsenite results in increased abundance of Arsenic] which results in decreased expression of LDHA protein] (PMID 38157908)
- [sodium arsenite results in increased abundance of Arsenic] which results in decreased expression of LDHA mRNA (PMID 38157908)
- [sodium arsenite results in increased abundance of Arsenic] which results in decreased expression of LDHA protein (PMID 38157908)
- [sodium arsenate co-treated with sodium arsenite co-treated with monomethylarsonic acid co-treated with Cacodylic Acid] results in increased expression of LDLR mRNA (PMID 34876320)
- [sodium arsenate co-treated with sodium arsenite co-treated with monomethylarsonic acid co-treated with Cacodylic Acid] results in increased expression of LEF1 mRNA (PMID 34876320)
- [Palmitic Acid co-treated with sodium arsenite] results in decreased expression of LEP mRNA (PMID 34968464)
- [Palmitic Acid co-treated with sodium arsenite] results in decreased expression of LEP protein (PMID 34968464)
- Palmitic Acid inhibits the reaction [sodium arsenite results in decreased secretion of LEP protein] (PMID 34968464)
- sodium arsenite promotes the reaction [Dietary Fats results in increased expression of LEP protein] (PMID 28593471, 29755549)
- sodium arsenite results in decreased expression of and results in decreased secretion of LEP protein (PMID 34968464)
- LEPR gene mutant form inhibits the reaction [sodium arsenite results in increased abundance of Blood Glucose] (PMID 25367288)
- sodium arsenite inhibits the reaction [LEPR gene mutant form results in increased abundance of Blood Glucose] (PMID 25367288)
- LGALS1 protein results in decreased secretion of sodium arsenite (PMID 21596116)
- LGALS1 protein results in increased susceptibility to sodium arsenite (PMID 21596116)
- [sodium arsenate co-treated with sodium arsenite co-treated with monomethylarsonic acid co-treated with Cacodylic Acid] results in increased expression of LGALS2 mRNA (PMID 34876320)
- Chlorogenic Acid inhibits the reaction [sodium arsenite results in decreased expression of LHB protein] (PMID 33242462)
- [Sulfur Dioxide co-treated with sodium arsenite] results in decreased expression of LHCGR mRNA (PMID 30195209)
- [sodium arsenate co-treated with sodium arsenite co-treated with monomethylarsonic acid co-treated with Cacodylic Acid] results in decreased expression of LHFPL2 mRNA (PMID 34876320)
- [sodium arsenate co-treated with sodium arsenite co-treated with monomethylarsonic acid co-treated with Cacodylic Acid] results in increased expression of LIPC mRNA (PMID 34876320)
- [sodium arsenite results in increased abundance of Arsenic] which results in decreased expression of LIPG mRNA (PMID 32045263)
- [sodium arsenate co-treated with sodium arsenite co-treated with monomethylarsonic acid co-treated with Cacodylic Acid] results in decreased expression of LPCAT4 mRNA (PMID 34876320)
- [sodium arsenate co-treated with sodium arsenite co-treated with monomethylarsonic acid co-treated with Cacodylic Acid] results in increased expression of LPXN mRNA (PMID 34876320)
- [sodium arsenate co-treated with sodium arsenite co-treated with monomethylarsonic acid co-treated with Cacodylic Acid] results in increased expression of LRRC31 mRNA (PMID 34876320)
- [sodium arsenate co-treated with sodium arsenite co-treated with monomethylarsonic acid co-treated with Cacodylic Acid] results in increased expression of LRRK2 mRNA (PMID 34876320)
- [sodium arsenate co-treated with sodium arsenite co-treated with monomethylarsonic acid co-treated with Cacodylic Acid] results in increased expression of LSS mRNA (PMID 34876320)
- [sodium arsenate co-treated with sodium arsenite co-treated with monomethylarsonic acid co-treated with Cacodylic Acid] results in increased expression of LTA mRNA (PMID 34876320)
- [sodium arsenate co-treated with sodium arsenite co-treated with monomethylarsonic acid co-treated with Cacodylic Acid] results in increased expression of LTB mRNA (PMID 34876320)
- [sodium arsenate co-treated with sodium arsenite co-treated with monomethylarsonic acid co-treated with Cacodylic Acid] results in increased expression of LTB4R2 mRNA (PMID 34876320)
- [Diethylstilbestrol co-treated with sodium arsenite] results in increased expression of LTF mRNA (PMID 16452187)
- Melatonin inhibits the reaction [sodium arsenite results in increased expression of LY6A protein] (PMID 39096306)
- [sodium arsenate co-treated with sodium arsenite co-treated with monomethylarsonic acid co-treated with Cacodylic Acid] results in increased expression of LY6D mRNA (PMID 34876320)
- [sodium arsenate co-treated with sodium arsenite co-treated with monomethylarsonic acid co-treated with Cacodylic Acid] results in increased expression of LY6G mRNA (PMID 34876320)
- [sodium arsenate co-treated with sodium arsenite co-treated with monomethylarsonic acid co-treated with Cacodylic Acid] results in decreased expression of LY6G6C mRNA (PMID 34876320)
- [sodium arsenate co-treated with sodium arsenite co-treated with monomethylarsonic acid co-treated with Cacodylic Acid] results in increased expression of LY9 mRNA (PMID 34876320)
- [sodium arsenate co-treated with sodium arsenite co-treated with monomethylarsonic acid co-treated with Cacodylic Acid] results in increased expression of LYL1 mRNA (PMID 34876320)
- [sodium arsenate co-treated with sodium arsenite co-treated with monomethylarsonic acid co-treated with Cacodylic Acid] results in increased expression of LYZ1 mRNA (PMID 34876320)
- sodium arsenite promotes the reaction [MIR149 binds to MAFA 3' UTR] (PMID 29905828)
- [sodium arsenite results in increased expression of MIR149] which results in decreased activity of MAFA protein (PMID 29905828)
- sodium arsenite promotes the reaction [[NFE2L2 protein binds to MAFG protein] which binds to NQO1 promoter] (PMID 16785233)
- sodium arsenite promotes the reaction [[NFE2L2 protein binds to MAFK protein] which binds to NQO1 promoter] (PMID 16785233)
- [sodium arsenite results in increased abundance of arsenite] which results in increased expression of MALAT1 mRNA (PMID 31513886)
- [[lead chloride results in increased abundance of Lead] co-treated with [sodium arsenite results in increased abundance of Arsenic]] results in increased expression of MAOA protein (PMID 32179164)
- sodium arsenite promotes the reaction [Sodium Fluoride results in increased activity of MAOA protein] (PMID 19635623)
- 2-(2-amino-3-methoxyphenyl)-4H-1-benzopyran-4-one inhibits the reaction [sodium arsenite results in increased expression of MAP1LC3A protein modified form] (PMID 20008137)
- 3-methyladenine inhibits the reaction [sodium arsenite results in increased expression of MAP1LC3A protein modified form] (PMID 20008137)
- alpha-cyano-(3,4-dihydroxy)-N-benzylcinnamide promotes the reaction [sodium arsenite results in increased expression of MAP1LC3A protein modified form] (PMID 20008137)
- Curcumin promotes the reaction [sodium arsenite results in increased lipidation of and results in increased localization of MAP1LC3A protein] (PMID 38141737)
- mitoquinone promotes the reaction [sodium arsenite results in increased lipidation of and results in increased localization of MAP1LC3A protein] (PMID 38653026)
- [sodium arsenite co-treated with Dietary Fats] results in increased expression of MAP1LC3A mRNA (PMID 30097599)
- sodium arsenite results in increased lipidation of and results in increased localization of MAP1LC3A protein (PMID 38141737, 38653026)
- 2-methyl-2H-pyrazole-3-carboxylic acid (2-methyl-4-o-tolylazophenyl)amide inhibits the reaction [sodium arsenite promotes the reaction [deoxynivalenol results in increased expression of MAP1LC3B mRNA]] (PMID 35381244)
- 6-formylindolo(3,2-b)carbazole promotes the reaction [sodium arsenite promotes the reaction [deoxynivalenol results in increased expression of MAP1LC3B mRNA]] (PMID 35381244)
- Curcumin promotes the reaction [sodium arsenite results in increased lipidation of and results in increased localization of MAP1LC3B protein] (PMID 38141737)
- mitoquinone promotes the reaction [sodium arsenite results in increased lipidation of and results in increased localization of MAP1LC3B protein] (PMID 38653026)
- sodium arsenite promotes the reaction [deoxynivalenol results in increased expression of MAP1LC3B mRNA] (PMID 35381244)
- sodium arsenite results in increased expression of and results in increased lipidation of MAP1LC3B protein (PMID 26483381)
- sodium arsenite results in increased lipidation of and results in increased localization of MAP1LC3B protein (PMID 38387523, 38653026)
- [sodium arsenate co-treated with sodium arsenite co-treated with monomethylarsonic acid co-treated with Cacodylic Acid] results in increased expression of MAP3K19 mRNA (PMID 34876320)
- [sodium arsenate co-treated with sodium arsenite co-treated with monomethylarsonic acid co-treated with Cacodylic Acid] results in increased expression of MAP3K9 mRNA (PMID 34876320)
- [sodium arsenate co-treated with sodium arsenite co-treated with monomethylarsonic acid co-treated with Cacodylic Acid] results in increased expression of MAP4K1 mRNA (PMID 34876320)
- 2-(2-amino-3-methoxyphenyl)-4H-1-benzopyran-4-one inhibits the reaction [sodium arsenite results in increased phosphorylation of MAPK1 protein] (PMID 20008137)
- alpha-cyano-(3,4-dihydroxy)-N-benzylcinnamide promotes the reaction [sodium arsenite results in increased phosphorylation of MAPK1 protein] (PMID 20008137)
- betadex inhibits the reaction [sodium arsenite results in increased phosphorylation of MAPK1 protein] (PMID 11035063)
- Curcumin inhibits the reaction [sodium arsenite results in increased phosphorylation of MAPK1 protein] (PMID 11035063, 34272803, 38141737)
- Dithiothreitol inhibits the reaction [sodium arsenite results in increased phosphorylation of MAPK1 protein] (PMID 11035063)
- Drugs, Chinese Herbal inhibits the reaction [sodium arsenite results in increased expression of MAPK1 mRNA] (PMID 28757890)
- Drugs, Chinese Herbal inhibits the reaction [sodium arsenite results in increased expression of MAPK1 protein modified form] (PMID 28757890)
- Estrogens promotes the reaction [sodium arsenite results in increased phosphorylation of MAPK1 protein] (PMID 26631322)
- Fulvestrant affects the reaction [sodium arsenite affects the expression of MAPK1 mRNA] (PMID 30684567)
- Fulvestrant affects the reaction [sodium arsenite affects the expression of MAPK1 protein] (PMID 30684567)
- herbimycin inhibits the reaction [sodium arsenite results in increased phosphorylation of MAPK1 protein] (PMID 11035063)
- SB 203580 promotes the reaction [sodium arsenite results in increased phosphorylation of MAPK1 protein] (PMID 9671412)
- SOCS3 mutant form inhibits the reaction [Estrogens promotes the reaction [sodium arsenite results in increased phosphorylation of MAPK1 protein]] (PMID 26631322)
- sodium arsenite inhibits the reaction [Amino Acids, Peptides, and Proteins results in increased expression of MAPK1 protein modified form] (PMID 17009048)
- [[sodium arsenite results in increased abundance of Arsenic] which co-treated with Benzo(a)pyrene] results in increased phosphorylation of MAPK1 protein (PMID 32062438)
- [sodium arsenite results in increased abundance of Arsenic] which results in increased phosphorylation of MAPK1 protein (PMID 30889423)
- sodium arsenite results in increased phosphorylation of and results in increased activity of MAPK1 protein (PMID 11723127, 23143138)
- Staurosporine inhibits the reaction [sodium arsenite results in increased phosphorylation of MAPK1 protein] (PMID 11035063)
- MAPK10 results in increased susceptibility to sodium arsenite (PMID 20418776)
- Acetylcysteine inhibits the reaction [sodium arsenite results in increased phosphorylation of MAPK11 protein] (PMID 37295304)
- Curcumin inhibits the reaction [sodium arsenite results in increased phosphorylation of MAPK11 protein] (PMID 38141737)
- MAPK11 protein affects the reaction [[sodium arsenite results in increased abundance of arsenite] which results in increased expression of PTGS2 protein] (PMID 23639288)
- Acetylcysteine inhibits the reaction [sodium arsenite results in increased phosphorylation of MAPK12 protein] (PMID 37295304)
- Curcumin inhibits the reaction [sodium arsenite results in increased phosphorylation of MAPK12 protein] (PMID 38141737)
- MAPK12 protein affects the reaction [[sodium arsenite results in increased abundance of arsenite] which results in increased expression of PTGS2 protein] (PMID 23639288)
- Acetylcysteine inhibits the reaction [sodium arsenite results in increased phosphorylation of MAPK13 protein] (PMID 37295304)
- Curcumin inhibits the reaction [sodium arsenite results in increased phosphorylation of MAPK13 protein] (PMID 38141737)
- Acetylcysteine inhibits the reaction [sodium arsenite results in increased phosphorylation of MAPK14 protein] (PMID 37295304)
- Curcumin inhibits the reaction [sodium arsenite results in increased phosphorylation of MAPK14 protein] (PMID 38141737)
- Drugs, Chinese Herbal inhibits the reaction [sodium arsenite results in increased expression of MAPK14 mRNA] (PMID 28757890)
- Folic Acid inhibits the reaction [sodium arsenite results in increased phosphorylation of and affects the localization of MAPK14 protein] (PMID 39720976)
- MAPK14 protein affects the reaction [sodium arsenite results in increased activity of MAPKAPK2 protein] (PMID 10704466)
- SB 203580 affects the reaction [MAPK14 protein affects the reaction [sodium arsenite results in increased activity of MAPKAPK2 protein]] (PMID 10704466)
- sodium arsenite results in increased phosphorylation of and affects the localization of MAPK14 protein (PMID 39720976)
- [sodium arsenate co-treated with sodium arsenite co-treated with monomethylarsonic acid co-treated with Cacodylic Acid] results in decreased expression of MAPK15 mRNA (PMID 34876320)
- 2-(2-amino-3-methoxyphenyl)-4H-1-benzopyran-4-one inhibits the reaction [sodium arsenite results in increased phosphorylation of MAPK3 protein] (PMID 20008137)
- alpha-cyano-(3,4-dihydroxy)-N-benzylcinnamide promotes the reaction [sodium arsenite results in increased phosphorylation of MAPK3 protein] (PMID 20008137)
- betadex inhibits the reaction [sodium arsenite results in increased phosphorylation of MAPK3 protein] (PMID 11035063)
- Curcumin inhibits the reaction [sodium arsenite results in increased phosphorylation of MAPK3 protein] (PMID 11035063, 34272803, 38141737)
- Dithiothreitol inhibits the reaction [sodium arsenite results in increased phosphorylation of MAPK3 protein] (PMID 11035063)
- Drugs, Chinese Herbal inhibits the reaction [sodium arsenite results in increased expression of MAPK3 protein modified form] (PMID 28757890)
- Estrogens promotes the reaction [sodium arsenite results in increased phosphorylation of MAPK3 protein] (PMID 26631322)
- Fulvestrant affects the reaction [sodium arsenite affects the expression of MAPK3 mRNA] (PMID 30684567)
- Fulvestrant affects the reaction [sodium arsenite affects the expression of MAPK3 protein] (PMID 30684567)
- herbimycin inhibits the reaction [sodium arsenite results in increased phosphorylation of MAPK3 protein] (PMID 11035063)
- SOCS3 mutant form inhibits the reaction [Estrogens promotes the reaction [sodium arsenite results in increased phosphorylation of MAPK3 protein]] (PMID 26631322)
- sodium arsenite inhibits the reaction [Amino Acids, Peptides, and Proteins results in increased expression of MAPK3 protein modified form] (PMID 17009048)
- [[sodium arsenite results in increased abundance of Arsenic] which co-treated with Benzo(a)pyrene] results in increased phosphorylation of MAPK3 protein (PMID 32062438)
- [sodium arsenite results in increased abundance of Arsenic] which results in increased phosphorylation of MAPK3 protein (PMID 30889423)
- sodium arsenite results in increased phosphorylation of and results in increased activity of MAPK3 protein (PMID 11723127, 23143138)
- Staurosporine inhibits the reaction [sodium arsenite results in increased phosphorylation of MAPK3 protein] (PMID 11035063)
- Curcumin inhibits the reaction [sodium arsenite results in increased phosphorylation of MAPK8 protein] (PMID 34272803, 38141737)
- Drugs, Chinese Herbal inhibits the reaction [sodium arsenite results in increased expression of MAPK8 mRNA] (PMID 28757890)
- Drugs, Chinese Herbal inhibits the reaction [sodium arsenite results in increased expression of MAPK8 protein modified form] (PMID 28757890)
- Folic Acid inhibits the reaction [sodium arsenite results in increased phosphorylation of and affects the localization of MAPK8 protein] (PMID 39720976)
- MAPK8 protein promotes the reaction [sodium arsenite results in increased cleavage of PARP1 protein] (PMID 16973625)
- Melatonin inhibits the reaction [sodium arsenite results in increased phosphorylation of and results in increased localization of MAPK8 protein] (PMID 39096306)
- salvin inhibits the reaction [sodium arsenite results in increased phosphorylation of MAPK8 protein] (PMID 29854073)
- [sodium arsenite results in increased abundance of Arsenic] inhibits the reaction [Lipopolysaccharides results in increased phosphorylation of MAPK8 protein] (PMID 33049506)
- [sodium arsenite results in increased abundance of Arsenic] which results in decreased phosphorylation of MAPK8 protein (PMID 33049506)
- sodium arsenite results in increased phosphorylation of and affects the localization of MAPK8 protein (PMID 39720976)
- sodium arsenite results in increased phosphorylation of and results in increased activity of MAPK8 protein (PMID 23143138)
- sodium arsenite results in increased phosphorylation of and results in increased localization of MAPK8 protein (PMID 39096306)
